KCNJ6: innate immunity interactions
Curated in InnateDB. Organism: Homo sapiens.

ADRB2 physically associates with KCNJ6 (physical association). coimmunoprecipitation, epithelial cell, embryonic kidney cell line, PMID 12297500
DRD4 physically associates with KCNJ6 (physical association). coimmunoprecipitation, fibroblast, kidney, PMID 12297500
KCNJ6 physically associates with KCNJ3 (physical association). coimmunoprecipitation, fibroblast, kidney, PMID 12297500
KCNJ6 physically associates with KCNJ5 (physical association). coimmunoprecipitation, fibroblast, kidney, PMID 12297500
KCNJ6 physically associates with KCNJ9 (physical association). coimmunoprecipitation, fibroblast, kidney, PMID 12297500